potassium channel subfamily K member 12
KEGG ortholog K04921
Symbol: KCNK12, K2P12.1

## Functional classification
- KEGG Orthology (KO) > Brite Hierarchies > Protein families: signaling and cellular processes > Ion channels
- Ion channels > Voltage-gated cation channels > Potassium channel, two-pore domain (K2P)

## Genes in model organisms
- Homo sapiens (human): KCNK12
- Mus musculus (house mouse): Kcnk12
- Rattus norvegicus (rat): Kcnk12
- Danio rerio (zebrafish): kcnk12

## Cross-references
- GO: 0022841
- TC: 1.A.1.8

## References
- Blin S et al. Tandem pore domain halothane-inhibited K+ channel subunits THIK1 and THIK2 assemble and form active channels. J Biol Chem 289:28202-12 (2014) PMID:25148687
